11 reactions in ModelSEED biochemistry, ordered through shared intermediates.

1. rxn23517 | UDP-N,N'-diacetylbacillosamine:undecaprenyl-phosphate N,N'-diacetylbacillosamine-1-phosphate transferase | di-trans,poly-cis-Undecaprenyl phosphate + UDP-2,4-diacetamido-2,4,6-trideoxy-alpha-D-glucopyranose <=> UMP + N,N'-diacetylbacillosaminyl-alpha1-diphospho-di-trans,octa-cis-undecaprenol | EC 2.7.8.-
2. rxn23524 | N-acetylgalactosaminyl-alpha1,3-N,N'-diacetylbacillosaminyl-alpha1-diphospho-undecaprenol synthase | UDP-N-acetyl-D-galactosamine + N,N'-diacetylbacillosaminyl-alpha1-diphospho-di-trans,octa-cis-undecaprenol <=> UDP + H+ + N-acetylgalactosaminyl-alpha1,3-N,N'-diacetylbacillosaminyl-alpha1-diphospho-di-trans,octa-cis-undecaprenol | EC 2.4.1.-, 2.4.1.290; dG'0 -1.5 +/- 0.5 kcal/mol (eQuilibrator)
3. rxn23525 | (N-acetylgalactosaminyl)2-N,N'-diacetylbacillosaminyl-diphospho-undecaprenol synthase | UDP-N-acetyl-D-galactosamine + N-acetylgalactosaminyl-alpha1,3-N,N'-diacetylbacillosaminyl-alpha1-diphospho-di-trans,octa-cis-undecaprenol <=> UDP + H+ + (N-acetylgalactosaminyl)2-N,N'-diacetylbacillosaminyl-diphospho-di-trans,octa-cis-undecaprenol | EC 2.4.1.-; dG'0 -1.5 +/- 0.5 kcal/mol (eQuilibrator)
4. rxn23526 | (N-acetylgalactosaminyl)5-N,N'-diacetylbacillosaminyl-diphospho-undecaprenol synthase | 3 UDP-N-acetyl-D-galactosamine + (N-acetylgalactosaminyl)2-N,N'-diacetylbacillosaminyl-diphospho-di-trans,octa-cis-undecaprenol <=> 3 UDP + 3 H+ + (N-acetylgalactosaminyl)5-N,N'-diacetylbacillosaminyl-diphospho-di-trans,octa-cis-undecaprenol | EC 2.4.1.-
5. rxn23527 | (N-acetylgalactosaminyl)2-(glucosaminyl)N-acetylgalactosaminyl-(N-acetylgalactosaminyl)2- N,N'-diacetylbacillosaminyl-diphospho-undecaprenol synthase | UDP-glucose + (N-acetylgalactosaminyl)5-N,N'-diacetylbacillosaminyl-diphospho-di-trans,octa-cis-undecaprenol <=> UDP + H+ + (N-acetylgalactosaminyl)2-(glucosaminyl)N-acetylgalactosaminyl-(N-acetylgalactosaminyl)2- N,N'-diacetylbacillosaminyl-diphospho-di-trans,octa-cis-undecaprenol | EC 2.4.1.-, 2.4.1.293; dG'0 -1.4 +/- 0.6 kcal/mol (eQuilibrator)
6. rxn23537 | oligosaccharide transferase to N-glycosylate proteins | (N-acetylgalactosaminyl)2-(glucosaminyl)N-acetylgalactosaminyl-(N-acetylgalactosaminyl)2- N,N'-diacetylbacillosaminyl-diphospho-di-trans,octa-cis-undecaprenol + Protein-L-Asparagine <=> H+ + Bactoprenyl diphosphate + Protein-heptasaccharide-L-asn | EC 2.4.1.-
7. rxn40064 | UDP-N,N'-diacetylbacillosamine:tritrans,heptacis-undecaprenyl-phosphate N,N'-diacetylbacillosamine transferase | UDP-2,4-diacetamido-2,4,6-trideoxy-alpha-D-glucopyranose + tritrans,heptacis-Undecaprenyl phosphate <=> UMP + N,N'-diacetylbacillosaminyl-alpha1-diphospho-di-trans,octa-cis-undecaprenol | EC 2.7.8.36
8. rxn44469 | unnamed reaction | N,N'-diacetylbacillosaminyl-alpha1-diphospho-di-trans,octa-cis-undecaprenol + UDP-GalNAc <=> UDP + H+ + N-acetylgalactosaminyl-alpha1,3-N,N'-diacetylbacillosaminyl-alpha1-diphospho-di-trans,octa-cis-undecaprenol | EC 2.4.1.290; dG'0 -2.1 +/- 0.5 kcal/mol (eQuilibrator)
9. rxn42361 | unnamed reaction | N-acetylgalactosaminyl-alpha1,3-N,N'-diacetylbacillosaminyl-alpha1-diphospho-di-trans,octa-cis-undecaprenol + UDP-GalNAc <=> UDP + H+ + (N-acetylgalactosaminyl)2-N,N'-diacetylbacillosaminyl-diphospho-di-trans,octa-cis-undecaprenol | EC 2.4.1.291; dG'0 -2.1 +/- 0.5 kcal/mol (eQuilibrator)
10. rxn48088 | (N-acetylgalactosaminyl)5-N,N'-diacetylbacillosaminyl-diphospho-undecaprenol synthase | (N-acetylgalactosaminyl)2-N,N'-diacetylbacillosaminyl-diphospho-di-trans,octa-cis-undecaprenol + 3 UDP-GalNAc <=> 3 UDP + 3 H+ + (N-acetylgalactosaminyl)5-N,N'-diacetylbacillosaminyl-diphospho-di-trans,octa-cis-undecaprenol | EC 2.4.1.292
11. rxn42557 | unnamed reaction | (N-acetylgalactosaminyl)2-(glucosaminyl)N-acetylgalactosaminyl-(N-acetylgalactosaminyl)2- N,N'-diacetylbacillosaminyl-diphospho-di-trans,octa-cis-undecaprenol + Protein-L-Asparagine <=> H+ + tritrans,heptacis-Undecaprenyl diphosphate + Protein-heptasaccharide-L-asn | EC 2.4.99.19

The MetaCyc pathway above is protein N-glycosylation (bacterial).
Classes: Oligosaccharide Biosynthesis; Protein Glycosylation; Protein Modification; Glycan Biosynthesis; Macromolecule Modification; Glycan Pathways; Carbohydrate Biosynthesis